# Glycerol-3-phosphate dehydrogenase [NAD+], cytoplasmic (gene GPD1, UniProt Q5EA88, BMDBP00931) (part 41 of 47)

Organism: Bos taurus

## Pathways
De Novo Triacylglycerol Biosynthesis TG(22:2(13Z,16Z)/22:6(4Z,7Z,10Z,13Z,16Z,19Z)/24:1(15Z)) (SMP0077091); De Novo Triacylglycerol Biosynthesis TG(22:2(13Z,16Z)/24:0/24:0) (SMP0077092); De Novo Triacylglycerol Biosynthesis TG(22:2(13Z,16Z)/24:0/24:1(15Z)) (SMP0077093); De Novo Triacylglycerol Biosynthesis TG(22:2(13Z,16Z)/24:1(15Z)/24:1(15Z)) (SMP0077094); De Novo Triacylglycerol Biosynthesis TG(22:4(7Z,10Z,13Z,16Z)/22:4(7Z,10Z,13Z,16Z)/22:4(7Z,10Z,13Z,16Z)) (SMP0077095); De Novo Triacylglycerol Biosynthesis TG(22:4(7Z,10Z,13Z,16Z)/22:4(7Z,10Z,13Z,16Z)/22:5(4Z,7Z,10Z,13Z,16Z)) (SMP0077096); De Novo Triacylglycerol Biosynthesis TG(22:4(7Z,10Z,13Z,16Z)/22:4(7Z,10Z,13Z,16Z)/22:5(7Z,10Z,13Z,16Z,19Z)) (SMP0077097); De Novo Triacylglycerol Biosynthesis TG(22:4(7Z,10Z,13Z,16Z)/22:4(7Z,10Z,13Z,16Z)/22:6(4Z,7Z,10Z,13Z,16Z,19Z)) (SMP0077098); De Novo Triacylglycerol Biosynthesis TG(22:4(7Z,10Z,13Z,16Z)/22:4(7Z,10Z,13Z,16Z)/24:0) (SMP0077099); De Novo Triacylglycerol Biosynthesis TG(22:4(7Z,10Z,13Z,16Z)/22:4(7Z,10Z,13Z,16Z)/24:1(15Z)) (SMP0077100); De Novo Triacylglycerol Biosynthesis TG(22:4(7Z,10Z,13Z,16Z)/22:5(4Z,7Z,10Z,13Z,16Z)/22:5(4Z,7Z,10Z,13Z,16Z)) (SMP0077101); De Novo Triacylglycerol Biosynthesis TG(22:4(7Z,10Z,13Z,16Z)/22:5(4Z,7Z,10Z,13Z,16Z)/22:5(7Z,10Z,13Z,16Z,19Z)) (SMP0077102); De Novo Triacylglycerol Biosynthesis TG(22:4(7Z,10Z,13Z,16Z)/22:5(4Z,7Z,10Z,13Z,16Z)/22:6(4Z,7Z,10Z,13Z,16Z,19Z)) (SMP0077103); De Novo Triacylglycerol Biosynthesis TG(22:4(7Z,10Z,13Z,16Z)/22:5(4Z,7Z,10Z,13Z,16Z)/24:0) (SMP0077104); De Novo Triacylglycerol Biosynthesis TG(22:4(7Z,10Z,13Z,16Z)/22:5(4Z,7Z,10Z,13Z,16Z)/24:1(15Z)) (SMP0077105); De Novo Triacylglycerol Biosynthesis TG(22:4(7Z,10Z,13Z,16Z)/22:5(7Z,10Z,13Z,16Z,19Z)/22:5(7Z,10Z,13Z,16Z,19Z)) (SMP0077106); De Novo Triacylglycerol Biosynthesis TG(22:4(7Z,10Z,13Z,16Z)/22:5(7Z,10Z,13Z,16Z,19Z)/22:6(4Z,7Z,10Z,13Z,16Z,19Z)) (SMP0077107); De Novo Triacylglycerol Biosynthesis TG(22:4(7Z,10Z,13Z,16Z)/22:5(7Z,10Z,13Z,16Z,19Z)/24:0) (SMP0077108); De Novo Triacylglycerol Biosynthesis TG(22:4(7Z,10Z,13Z,16Z)/22:5(7Z,10Z,13Z,16Z,19Z)/24:1(15Z)) (SMP0077109); De Novo Triacylglycerol Biosynthesis TG(22:4(7Z,10Z,13Z,16Z)/22:6(4Z,7Z,10Z,13Z,16Z,19Z)/22:6(4Z,7Z,10Z,13Z,16Z,19Z)) (SMP0077110); De Novo Triacylglycerol Biosynthesis TG(22:4(7Z,10Z,13Z,16Z)/22:6(4Z,7Z,10Z,13Z,16Z,19Z)/24:0) (SMP0077111); De Novo Triacylglycerol Biosynthesis TG(22:4(7Z,10Z,13Z,16Z)/22:6(4Z,7Z,10Z,13Z,16Z,19Z)/24:1(15Z)) (SMP0077112); De Novo Triacylglycerol Biosynthesis TG(22:4(7Z,10Z,13Z,16Z)/24:0/24:0) (SMP0077113); De Novo Triacylglycerol Biosynthesis TG(22:4(7Z,10Z,13Z,16Z)/24:0/24:1(15Z)) (SMP0077114); De Novo Triacylglycerol Biosynthesis TG(22:4(7Z,10Z,13Z,16Z)/24:1(15Z)/24:1(15Z)) (SMP0077115); De Novo Triacylglycerol Biosynthesis TG(22:5(4Z,7Z,10Z,13Z,16Z)/22:5(4Z,7Z,10Z,13Z,16Z)/22:5(4Z,7Z,10Z,13Z,16Z)) (SMP0077116); De Novo Triacylglycerol Biosynthesis TG(22:5(4Z,7Z,10Z,13Z,16Z)/22:5(4Z,7Z,10Z,13Z,16Z)/22:5(7Z,10Z,13Z,16Z,19Z)) (SMP0077117); De Novo Triacylglycerol Biosynthesis TG(22:5(4Z,7Z,10Z,13Z,16Z)/22:5(4Z,7Z,10Z,13Z,16Z)/22:6(4Z,7Z,10Z,13Z,16Z,19Z)) (SMP0077118); De Novo Triacylglycerol Biosynthesis TG(22:5(4Z,7Z,10Z,13Z,16Z)/22:5(4Z,7Z,10Z,13Z,16Z)/24:0) (SMP0077119); De Novo Triacylglycerol Biosynthesis TG(22:5(4Z,7Z,10Z,13Z,16Z)/22:5(4Z,7Z,10Z,13Z,16Z)/24:1(15Z)) (SMP0077120); De Novo Triacylglycerol Biosynthesis TG(22:5(4Z,7Z,10Z,13Z,16Z)/22:5(7Z,10Z,13Z,16Z,19Z)/22:5(7Z,10Z,13Z,16Z,19Z)) (SMP0077121); De Novo Triacylglycerol Biosynthesis TG(22:5(4Z,7Z,10Z,13Z,16Z)/22:5(7Z,10Z,13Z,16Z,19Z)/22:6(4Z,7Z,10Z,13Z,16Z,19Z)) (SMP0077122); De Novo Triacylglycerol Biosynthesis TG(22:5(4Z,7Z,10Z,13Z,16Z)/22:5(7Z,10Z,13Z,16Z,19Z)/24:0) (SMP0077123); De Novo Triacylglycerol Biosynthesis TG(22:5(4Z,7Z,10Z,13Z,16Z)/22:5(7Z,10Z,13Z,16Z,19Z)/24:1(15Z)) (SMP0077124); De Novo Triacylglycerol Biosynthesis TG(22:5(4Z,7Z,10Z,13Z,16Z)/22:6(4Z,7Z,10Z,13Z,16Z,19Z)/22:6(4Z,7Z,10Z,13Z,16Z,19Z)) (SMP0077125); De Novo Triacylglycerol Biosynthesis TG(22:5(4Z,7Z,10Z,13Z,16Z)/22:6(4Z,7Z,10Z,13Z,16Z,19Z)/24:0) (SMP0077126); De Novo Triacylglycerol Biosynthesis TG(22:5(4Z,7Z,10Z,13Z,16Z)/22:6(4Z,7Z,10Z,13Z,16Z,19Z)/24:1(15Z)) (SMP0077127); De Novo Triacylglycerol Biosynthesis TG(22:5(4Z,7Z,10Z,13Z,16Z)/24:0/24:0) (SMP0077128); De Novo Triacylglycerol Biosynthesis TG(22:5(4Z,7Z,10Z,13Z,16Z)/24:0/24:1(15Z)) (SMP0077129); De Novo Triacylglycerol Biosynthesis TG(22:5(4Z,7Z,10Z,13Z,16Z)/24:1(15Z)/24:1(15Z)) (SMP0077130); De Novo Triacylglycerol Biosynthesis TG(22:5(7Z,10Z,13Z,16Z,19Z)/22:5(7Z,10Z,13Z,16Z,19Z)/22:5(7Z,10Z,13Z,16Z,19Z)) (SMP0077131); De Novo Triacylglycerol Biosynthesis TG(22:5(7Z,10Z,13Z,16Z,19Z)/22:5(7Z,10Z,13Z,16Z,19Z)/22:6(4Z,7Z,10Z,13Z,16Z,19Z)) (SMP0077132); De Novo Triacylglycerol Biosynthesis TG(22:5(7Z,10Z,13Z,16Z,19Z)/22:5(7Z,10Z,13Z,16Z,19Z)/24:0) (SMP0077133); De Novo Triacylglycerol Biosynthesis TG(22:5(7Z,10Z,13Z,16Z,19Z)/22:5(7Z,10Z,13Z,16Z,19Z)/24:1(15Z)) (SMP0077134); De Novo Triacylglycerol Biosynthesis TG(22:5(7Z,10Z,13Z,16Z,19Z)/22:6(4Z,7Z,10Z,13Z,16Z,19Z)/22:6(4Z,7Z,10Z,13Z,16Z,19Z)) (SMP0077135); De Novo Triacylglycerol Biosynthesis TG(22:5(7Z,10Z,13Z,16Z,19Z)/22:6(4Z,7Z,10Z,13Z,16Z,19Z)/24:0) (SMP0077136); De Novo Triacylglycerol Biosynthesis TG(22:5(7Z,10Z,13Z,16Z,19Z)/22:6(4Z,7Z,10Z,13Z,16Z,19Z)/24:1(15Z)) (SMP0077137); De Novo Triacylglycerol Biosynthesis TG(22:5(7Z,10Z,13Z,16Z,19Z)/24:0/24:0) (SMP0077138); De Novo Triacylglycerol Biosynthesis TG(22:5(7Z,10Z,13Z,16Z,19Z)/24:0/24:1(15Z)) (SMP0077139); De Novo Triacylglycerol Biosynthesis TG(22:5(7Z,10Z,13Z,16Z,19Z)/24:1(15Z)/24:1(15Z)) (SMP0077140); De Novo Triacylglycerol Biosynthesis TG(22:6(4Z,7Z,10Z,13Z,16Z,19Z)/22:6(4Z,7Z,10Z,13Z,16Z,19Z)/22:6(4Z,7Z,10Z,13Z,16Z,19Z)) (SMP0077141); De Novo Triacylglycerol Biosynthesis TG(22:6(4Z,7Z,10Z,13Z,16Z,19Z)/22:6(4Z,7Z,10Z,13Z,16Z,19Z)/24:0) (SMP0077142); De Novo Triacylglycerol Biosynthesis TG(22:6(4Z,7Z,10Z,13Z,16Z,19Z)/22:6(4Z,7Z,10Z,13Z,16Z,19Z)/24:1(15Z)) (SMP0077143); De Novo Triacylglycerol Biosynthesis TG(22:6(4Z,7Z,10Z,13Z,16Z,19Z)/24:0/24:0) (SMP0077144); De Novo Triacylglycerol Biosynthesis TG(22:6(4Z,7Z,10Z,13Z,16Z,19Z)/24:0/24:1(15Z)) (SMP0077145); De Novo Triacylglycerol Biosynthesis TG(22:6(4Z,7Z,10Z,13Z,16Z,19Z)/24:1(15Z)/24:1(15Z)) (SMP0077146); De Novo Triacylglycerol Biosynthesis TG(24:0/24:0/24:0) (SMP0077147); De Novo Triacylglycerol Biosynthesis TG(24:0/24:0/24:1(15Z)) (SMP0077148); De Novo Triacylglycerol Biosynthesis TG(24:0/24:1(15Z)/24:1(15Z)) (SMP0077149); De Novo Triacylglycerol Biosynthesis TG(24:1(15Z)/24:1(15Z)/24:1(15Z)) (SMP0077150); De Novo Triacylglycerol Biosynthesis TG(8:0/12:0/10:0) (SMP0108443); De Novo Triacylglycerol Biosynthesis TG(8:0/12:0/12:0) (SMP0108502); De Novo Triacylglycerol Biosynthesis TG(8:0/12:0/16:0) (SMP0108450); De Novo Triacylglycerol Biosynthesis TG(8:0/12:0/18:0) (SMP0108535); De Novo Triacylglycerol Biosynthesis TG(8:0/12:0/a-13:0) (SMP0110066); De Novo Triacylglycerol Biosynthesis TG(8:0/12:0/a-15:0) (SMP0110067); De Novo Triacylglycerol Biosynthesis TG(8:0/12:0/a-17:0) (SMP0110068); De Novo Triacylglycerol Biosynthesis TG(8:0/12:0/a-21:0) (SMP0110069); De Novo Triacylglycerol Biosynthesis TG(8:0/12:0/a-25:0) (SMP0110070); De Novo Triacylglycerol Biosynthesis TG(8:0/12:0/i-12:0) (SMP0110071); De Novo Triacylglycerol Biosynthesis TG(8:0/12:0/i-13:0) (SMP0110072); De Novo Triacylglycerol Biosynthesis TG(8:0/12:0/i-14:0) (SMP0110073); De Novo Triacylglycerol Biosynthesis TG(8:0/12:0/i-15:0) (SMP0110074); De Novo Triacylglycerol Biosynthesis TG(8:0/12:0/i-16:0) (SMP0110075); De Novo Triacylglycerol Biosynthesis TG(8:0/12:0/i-17:0) (SMP0110076); De Novo Triacylglycerol Biosynthesis TG(8:0/12:0/i-18:0) (SMP0110077); De Novo Triacylglycerol Biosynthesis TG(8:0/12:0/i-19:0) (SMP0110078); De Novo Triacylglycerol Biosynthesis TG(8:0/12:0/i-20:0) (SMP0110079); De Novo Triacylglycerol Biosynthesis TG(8:0/12:0/i-21:0) (SMP0110080); De Novo Triacylglycerol Biosynthesis TG(8:0/12:0/i-22:0) (SMP0110081); De Novo Triacylglycerol Biosynthesis TG(8:0/12:0/i-24:0) (SMP0110082); De Novo Triacylglycerol Biosynthesis TG(8:0/13:0/12:0) (SMP0108459); De Novo Triacylglycerol Biosynthesis TG(8:0/13:0/13:0) (SMP0108498); De Novo Triacylglycerol Biosynthesis TG(8:0/13:0/14:0) (SMP0108462); De Novo Triacylglycerol Biosynthesis TG(8:0/13:0/15:0) (SMP0108442); De Novo Triacylglycerol Biosynthesis TG(8:0/13:0/17:0) (SMP0108464); De Novo Triacylglycerol Biosynthesis TG(8:0/13:0/19:0) (SMP0108499); De Novo Triacylglycerol Biosynthesis TG(8:0/13:0/a-13:0) (SMP0110083); De Novo Triacylglycerol Biosynthesis TG(8:0/13:0/a-15:0) (SMP0110084); De Novo Triacylglycerol Biosynthesis TG(8:0/13:0/a-17:0) (SMP0110085); De Novo Triacylglycerol Biosynthesis TG(8:0/13:0/a-21:0) (SMP0110086); De Novo Triacylglycerol Biosynthesis TG(8:0/13:0/a-25:0) (SMP0110087); De Novo Triacylglycerol Biosynthesis TG(8:0/13:0/i-12:0) (SMP0110088); De Novo Triacylglycerol Biosynthesis TG(8:0/13:0/i-13:0) (SMP0110089); De Novo Triacylglycerol Biosynthesis TG(8:0/13:0/i-14:0) (SMP0110090); De Novo Triacylglycerol Biosynthesis TG(8:0/13:0/i-15:0) (SMP0110091); De Novo Triacylglycerol Biosynthesis TG(8:0/13:0/i-16:0) (SMP0110092); De Novo Triacylglycerol Biosynthesis TG(8:0/13:0/i-17:0) (SMP0110093); De Novo Triacylglycerol Biosynthesis TG(8:0/13:0/i-18:0) (SMP0110094); De Novo Triacylglycerol Biosynthesis TG(8:0/13:0/i-19:0) (SMP0110095); De Novo Triacylglycerol Biosynthesis TG(8:0/13:0/i-20:0) (SMP0110096); De Novo Triacylglycerol Biosynthesis TG(8:0/13:0/i-21:0) (SMP0110097); De Novo Triacylglycerol Biosynthesis TG(8:0/13:0/i-22:0) (SMP0110098); De Novo Triacylglycerol Biosynthesis TG(8:0/13:0/i-24:0) (SMP0110099); De Novo Triacylglycerol Biosynthesis TG(8:0/14:0/10:0) (SMP0108455); De Novo Triacylglycerol Biosynthesis TG(8:0/14:0/12:0) (SMP0108475); De Novo Triacylglycerol Biosynthesis TG(8:0/14:0/14:0) (SMP0108532); De Novo Triacylglycerol Biosynthesis TG(8:0/14:0/15:0) (SMP0108529); De Novo Triacylglycerol Biosynthesis TG(8:0/14:0/17:0) (SMP0108491); De Novo Triacylglycerol Biosynthesis TG(8:0/14:0/18:0) (SMP0108510); De Novo Triacylglycerol Biosynthesis TG(8:0/14:0/a-13:0) (SMP0110100); De Novo Triacylglycerol Biosynthesis TG(8:0/14:0/a-15:0) (SMP0110101); De Novo Triacylglycerol Biosynthesis TG(8:0/14:0/a-17:0) (SMP0110102); De Novo Triacylglycerol Biosynthesis TG(8:0/14:0/a-21:0) (SMP0110103); De Novo Triacylglycerol Biosynthesis TG(8:0/14:0/a-25:0) (SMP0110104); De Novo Triacylglycerol Biosynthesis TG(8:0/14:0/i-12:0) (SMP0110105); De Novo Triacylglycerol Biosynthesis TG(8:0/14:0/i-13:0) (SMP0110106); De Novo Triacylglycerol Biosynthesis TG(8:0/14:0/i-14:0) (SMP0110107); De Novo Triacylglycerol Biosynthesis TG(8:0/14:0/i-15:0) (SMP0110108); De Novo Triacylglycerol Biosynthesis TG(8:0/14:0/i-16:0) (SMP0110109); De Novo Triacylglycerol Biosynthesis TG(8:0/14:0/i-17:0) (SMP0110110); De Novo Triacylglycerol Biosynthesis TG(8:0/14:0/i-18:0) (SMP0110111); De Novo Triacylglycerol Biosynthesis TG(8:0/14:0/i-19:0) (SMP0110112); De Novo Triacylglycerol Biosynthesis TG(8:0/14:0/i-20:0) (SMP0110113); De Novo Triacylglycerol Biosynthesis TG(8:0/14:0/i-21:0) (SMP0110114); De Novo Triacylglycerol Biosynthesis TG(8:0/14:0/i-22:0) (SMP0110115); De Novo Triacylglycerol Biosynthesis TG(8:0/14:0/i-24:0) (SMP0110116); De Novo Triacylglycerol Biosynthesis TG(8:0/15:0/12:0) (SMP0108486); De Novo Triacylglycerol Biosynthesis TG(8:0/15:0/15:0) (SMP0108528); De Novo Triacylglycerol Biosynthesis TG(8:0/15:0/17:0) (SMP0108505); De Novo Triacylglycerol Biosynthesis TG(8:0/15:0/a-13:0) (SMP0110117); De Novo Triacylglycerol Biosynthesis TG(8:0/15:0/a-15:0) (SMP0110118); De Novo Triacylglycerol Biosynthesis TG(8:0/15:0/a-17:0) (SMP0110119); De Novo Triacylglycerol Biosynthesis TG(8:0/15:0/a-21:0) (SMP0110120); De Novo Triacylglycerol Biosynthesis TG(8:0/15:0/a-25:0) (SMP0110121); De Novo Triacylglycerol Biosynthesis TG(8:0/15:0/i-12:0) (SMP0110122); De Novo Triacylglycerol Biosynthesis TG(8:0/15:0/i-13:0) (SMP0110123); De Novo Triacylglycerol Biosynthesis TG(8:0/15:0/i-14:0) (SMP0110124); De Novo Triacylglycerol Biosynthesis TG(8:0/15:0/i-15:0) (SMP0110125); De Novo Triacylglycerol Biosynthesis TG(8:0/15:0/i-16:0) (SMP0110126); De Novo Triacylglycerol Biosynthesis TG(8:0/15:0/i-17:0) (SMP0110127); De Novo Triacylglycerol Biosynthesis TG(8:0/15:0/i-18:0) (SMP0110128); De Novo Triacylglycerol Biosynthesis TG(8:0/15:0/i-19:0) (SMP0110129); De Novo Triacylglycerol Biosynthesis TG(8:0/15:0/i-20:0) (SMP0110130); De Novo Triacylglycerol Biosynthesis TG(8:0/15:0/i-21:0) (SMP0110131); De Novo Triacylglycerol Biosynthesis TG(8:0/15:0/i-22:0) (SMP0110132); De Novo Triacylglycerol Biosynthesis TG(8:0/15:0/i-24:0) (SMP0110133); De Novo Triacylglycerol Biosynthesis TG(8:0/16:0/13:0) (SMP0108513); De Novo Triacylglycerol Biosynthesis TG(8:0/16:0/14:0) (SMP0108449); De Novo Triacylglycerol Biosynthesis TG(8:0/16:0/15:0) (SMP0108493); De Novo Triacylglycerol Biosynthesis TG(8:0/16:0/16:0) (SMP0108500); De Novo Triacylglycerol Biosynthesis TG(8:0/16:0/18:0) (SMP0108474); De Novo Triacylglycerol Biosynthesis TG(8:0/16:0/19:0) (SMP0108446); De Novo Triacylglycerol Biosynthesis TG(8:0/16:0/a-13:0) (SMP0110134); De Novo Triacylglycerol Biosynthesis TG(8:0/16:0/a-15:0) (SMP0110135); De Novo Triacylglycerol Biosynthesis TG(8:0/16:0/a-17:0) (SMP0110136); De Novo Triacylglycerol Biosynthesis TG(8:0/16:0/a-21:0) (SMP0110137); De Novo Triacylglycerol Biosynthesis TG(8:0/16:0/a-25:0) (SMP0110138); De Novo Triacylglycerol Biosynthesis TG(8:0/16:0/i-12:0) (SMP0110139); De Novo Triacylglycerol Biosynthesis TG(8:0/16:0/i-13:0) (SMP0110140); De Novo Triacylglycerol Biosynthesis TG(8:0/16:0/i-14:0) (SMP0110141); De Novo Triacylglycerol Biosynthesis TG(8:0/16:0/i-15:0) (SMP0110142); De Novo Triacylglycerol Biosynthesis TG(8:0/16:0/i-16:0) (SMP0110143); De Novo Triacylglycerol Biosynthesis TG(8:0/16:0/i-17:0) (SMP0110144); De Novo Triacylglycerol Biosynthesis TG(8:0/16:0/i-18:0) (SMP0110145); De Novo Triacylglycerol Biosynthesis TG(8:0/16:0/i-19:0) (SMP0110146); De Novo Triacylglycerol Biosynthesis TG(8:0/16:0/i-20:0) (SMP0110147); De Novo Triacylglycerol Biosynthesis TG(8:0/16:0/i-21:0) (SMP0110148); De Novo Triacylglycerol Biosynthesis TG(8:0/16:0/i-22:0) (SMP0110149); De Novo Triacylglycerol Biosynthesis TG(8:0/16:0/i-24:0) (SMP0110150); De Novo Triacylglycerol Biosynthesis TG(8:0/17:0/12:0) (SMP0108516); De Novo Triacylglycerol Biosynthesis TG(8:0/17:0/16:0) (SMP0108530); De Novo Triacylglycerol Biosynthesis TG(8:0/17:0/17:0) (SMP0108509); De Novo Triacylglycerol Biosynthesis TG(8:0/17:0/a-13:0) (SMP0110151); De Novo Triacylglycerol Biosynthesis TG(8:0/17:0/a-15:0) (SMP0110152); De Novo Triacylglycerol Biosynthesis TG(8:0/17:0/a-17:0) (SMP0110153); De Novo Triacylglycerol Biosynthesis TG(8:0/17:0/a-21:0) (SMP0110154); De Novo Triacylglycerol Biosynthesis TG(8:0/17:0/a-25:0) (SMP0110155); De Novo Triacylglycerol Biosynthesis TG(8:0/17:0/i-12:0) (SMP0110156); De Novo Triacylglycerol Biosynthesis TG(8:0/17:0/i-13:0) (SMP0110157); De Novo Triacylglycerol Biosynthesis TG(8:0/17:0/i-14:0) (SMP0110158); De Novo Triacylglycerol Biosynthesis TG(8:0/17:0/i-15:0) (SMP0110159); De Novo Triacylglycerol Biosynthesis TG(8:0/17:0/i-16:0) (SMP0110160); De Novo Triacylglycerol Biosynthesis TG(8:0/17:0/i-17:0) (SMP0110161); De Novo Triacylglycerol Biosynthesis TG(8:0/17:0/i-18:0) (SMP0110162); De Novo Triacylglycerol Biosynthesis TG(8:0/17:0/i-19:0) (SMP0110163); De Novo Triacylglycerol Biosynthesis TG(8:0/17:0/i-20:0) (SMP0110164); De Novo Triacylglycerol Biosynthesis TG(8:0/17:0/i-21:0) (SMP0110165); De Novo Triacylglycerol Biosynthesis TG(8:0/17:0/i-22:0) (SMP0110166); De Novo Triacylglycerol Biosynthesis TG(8:0/17:0/i-24:0) (SMP0110167); De Novo Triacylglycerol Biosynthesis TG(8:0/18:0/13:0) (SMP0108524); De Novo Triacylglycerol Biosynthesis TG(8:0/18:0/15:0) (SMP0108501); De Novo Triacylglycerol Biosynthesis TG(8:0/18:0/17:0) (SMP0108453); De Novo Triacylglycerol Biosynthesis TG(8:0/18:0/18:0) (SMP0108520); De Novo Triacylglycerol Biosynthesis TG(8:0/18:0/a-13:0) (SMP0110168); De Novo Triacylglycerol Biosynthesis TG(8:0/18:0/a-15:0) (SMP0110169); De Novo Triacylglycerol Biosynthesis TG(8:0/18:0/a-17:0) (SMP0110170); De Novo Triacylglycerol Biosynthesis TG(8:0/18:0/a-21:0) (SMP0110171); De Novo Triacylglycerol Biosynthesis TG(8:0/18:0/a-25:0) (SMP0110172); De Novo Triacylglycerol Biosynthesis TG(8:0/18:0/i-12:0) (SMP0110173); De Novo Triacylglycerol Biosynthesis TG(8:0/18:0/i-13:0) (SMP0110174); De Novo Triacylglycerol Biosynthesis TG(8:0/18:0/i-14:0) (SMP0110175); De Novo Triacylglycerol Biosynthesis TG(8:0/18:0/i-15:0) (SMP0110176); De Novo Triacylglycerol Biosynthesis TG(8:0/18:0/i-16:0) (SMP0110177); De Novo Triacylglycerol Biosynthesis TG(8:0/18:0/i-17:0) (SMP0110178); De Novo Triacylglycerol Biosynthesis TG(8:0/18:0/i-18:0) (SMP0110179); De Novo Triacylglycerol Biosynthesis TG(8:0/18:0/i-19:0) (SMP0110180); De Novo Triacylglycerol Biosynthesis TG(8:0/18:0/i-20:0) (SMP0110181); De Novo Triacylglycerol Biosynthesis TG(8:0/18:0/i-21:0) (SMP0110182); De Novo Triacylglycerol Biosynthesis TG(8:0/18:0/i-22:0) (SMP0110183); De Novo Triacylglycerol Biosynthesis TG(8:0/18:0/i-24:0) (SMP0110184); De Novo Triacylglycerol Biosynthesis TG(8:0/19:0/10:0) (SMP0108482); De Novo Triacylglycerol Biosynthesis TG(8:0/19:0/12:0) (SMP0108444); De Novo Triacylglycerol Biosynthesis TG(8:0/19:0/14:0) (SMP0108497); De Novo Triacylglycerol Biosynthesis TG(8:0/19:0/15:0) (SMP0108487); De Novo Triacylglycerol Biosynthesis TG(8:0/19:0/17:0) (SMP0108484); De Novo Triacylglycerol Biosynthesis TG(8:0/19:0/18:0) (SMP0108531); De Novo Triacylglycerol Biosynthesis TG(8:0/19:0/19:0) (SMP0108538); De Novo Triacylglycerol Biosynthesis TG(8:0/19:0/a-13:0) (SMP0110185); De Novo Triacylglycerol Biosynthesis TG(8:0/19:0/a-15:0) (SMP0110186); De Novo Triacylglycerol Biosynthesis TG(8:0/19:0/a-17:0) (SMP0110187); De Novo Triacylglycerol Biosynthesis TG(8:0/19:0/i-12:0) (SMP0110188); De Novo Triacylglycerol Biosynthesis TG(8:0/19:0/i-13:0) (SMP0110189); De Novo Triacylglycerol Biosynthesis TG(8:0/19:0/i-14:0) (SMP0110190); De Novo Triacylglycerol Biosynthesis TG(8:0/19:0/i-15:0) (SMP0110191); De Novo Triacylglycerol Biosynthesis TG(8:0/19:0/i-16:0) (SMP0110192); De Novo Triacylglycerol Biosynthesis TG(8:0/19:0/i-17:0) (SMP0110193); De Novo Triacylglycerol Biosynthesis TG(8:0/19:0/i-18:0) (SMP0110194); De Novo Triacylglycerol Biosynthesis TG(8:0/19:0/i-19:0) (SMP0110195); De Novo Triacylglycerol Biosynthesis TG(8:0/19:0/i-20:0) (SMP0110196); De Novo Triacylglycerol Biosynthesis TG(8:0/8:0/12:0) (SMP0108508); De Novo Triacylglycerol Biosynthesis TG(8:0/8:0/13:0) (SMP0108539); De Novo Triacylglycerol Biosynthesis TG(8:0/8:0/14:0) (SMP0108515); De Novo Triacylglycerol Biosynthesis TG(8:0/8:0/15:0) (SMP0108454); De Novo Triacylglycerol Biosynthesis TG(8:0/8:0/16:0) (SMP0108490); De Novo Triacylglycerol Biosynthesis TG(8:0/8:0/17:0) (SMP0108527); De Novo Triacylglycerol Biosynthesis TG(8:0/8:0/18:0) (SMP0108537); De Novo Triacylglycerol Biosynthesis TG(8:0/8:0/19:0) (SMP0108536); De Novo Triacylglycerol Biosynthesis TG(8:0/8:0/8:0) (SMP0108242); De Novo Triacylglycerol Biosynthesis TG(8:0/8:0/a-13:0) (SMP0110197); De Novo Triacylglycerol Biosynthesis TG(8:0/8:0/a-15:0) (SMP0110198); De Novo Triacylglycerol Biosynthesis TG(8:0/8:0/a-17:0) (SMP0110199); De Novo Triacylglycerol Biosynthesis TG(8:0/8:0/a-21:0) (SMP0110200); De Novo Triacylglycerol Biosynthesis TG(8:0/8:0/a-25:0) (SMP0110201); De Novo Triacylglycerol Biosynthesis TG(8:0/8:0/i-12:0) (SMP0110202); De Novo Triacylglycerol Biosynthesis TG(8:0/8:0/i-13:0) (SMP0110203); De Novo Triacylglycerol Biosynthesis TG(8:0/8:0/i-14:0) (SMP0110204); De Novo Triacylglycerol Biosynthesis TG(8:0/8:0/i-15:0) (SMP0110205); De Novo Triacylglycerol Biosynthesis TG(8:0/8:0/i-16:0) (SMP0110206); De Novo Triacylglycerol Biosynthesis TG(8:0/8:0/i-17:0) (SMP0110207); De Novo Triacylglycerol Biosynthesis TG(8:0/8:0/i-18:0) (SMP0110208); De Novo Triacylglycerol Biosynthesis TG(8:0/8:0/i-19:0) (SMP0110209); De Novo Triacylglycerol Biosynthesis TG(8:0/8:0/i-20:0) (SMP0110210); De Novo Triacylglycerol Biosynthesis TG(8:0/8:0/i-21:0) (SMP0110211); De Novo Triacylglycerol Biosynthesis TG(8:0/8:0/i-22:0) (SMP0110212); De Novo Triacylglycerol Biosynthesis TG(8:0/8:0/i-24:0) (SMP0110213); De Novo Triacylglycerol Biosynthesis TG(8:0/a-13:0/a-13:0) (SMP0110214); De Novo Triacylglycerol Biosynthesis TG(8:0/a-13:0/a-15:0) (SMP0110215); De Novo Triacylglycerol Biosynthesis TG(8:0/a-13:0/a-17:0) (SMP0110216); De Novo Triacylglycerol Biosynthesis TG(8:0/a-13:0/a-21:0) (SMP0110217); De Novo Triacylglycerol Biosynthesis TG(8:0/a-13:0/a-25:0) (SMP0110218); De Novo Triacylglycerol Biosynthesis TG(8:0/a-13:0/i-12:0) (SMP0110219); De Novo Triacylglycerol Biosynthesis TG(8:0/a-13:0/i-13:0) (SMP0110220); De Novo Triacylglycerol Biosynthesis TG(8:0/a-13:0/i-14:0) (SMP0110221); De Novo Triacylglycerol Biosynthesis TG(8:0/a-13:0/i-15:0) (SMP0110222); De Novo Triacylglycerol Biosynthesis TG(8:0/a-13:0/i-16:0) (SMP0110223); De Novo Triacylglycerol Biosynthesis TG(8:0/a-13:0/i-17:0) (SMP0110224); De Novo Triacylglycerol Biosynthesis TG(8:0/a-13:0/i-18:0) (SMP0110225); De Novo Triacylglycerol Biosynthesis TG(8:0/a-13:0/i-19:0) (SMP0110226); De Novo Triacylglycerol Biosynthesis TG(8:0/a-13:0/i-20:0) (SMP0110227); De Novo Triacylglycerol Biosynthesis TG(8:0/a-13:0/i-21:0) (SMP0110228); De Novo Triacylglycerol Biosynthesis TG(8:0/a-13:0/i-22:0) (SMP0110229); De Novo Triacylglycerol Biosynthesis TG(8:0/a-13:0/i-24:0) (SMP0110230); De Novo Triacylglycerol Biosynthesis TG(8:0/a-15:0/a-15:0) (SMP0110231); De Novo Triacylglycerol Biosynthesis TG(8:0/a-15:0/a-17:0) (SMP0110232); De Novo Triacylglycerol Biosynthesis TG(8:0/a-15:0/a-21:0) (SMP0110233); De Novo Triacylglycerol Biosynthesis TG(8:0/a-15:0/a-25:0) (SMP0110234); De Novo Triacylglycerol Biosynthesis TG(8:0/a-15:0/i-12:0) (SMP0110235); De Novo Triacylglycerol Biosynthesis TG(8:0/a-15:0/i-13:0) (SMP0110236); De Novo Triacylglycerol Biosynthesis TG(8:0/a-15:0/i-14:0) (SMP0110237)